Tyrosine metabolism in Escherichia coli BL21(DE3)
Subsystem of iECD_1391, a genome-scale metabolic model of Escherichia coli BL21(DE3). It holds 1 reaction and 1 gene.

1. 2-oxo-hept-3-ene-1,7-dioate hydratase, EC 4.2.1.-
   2-Oxohept-3-ene-1,7-dioate + H2O => 2,4-Dihydroxyhept-2-enedioate  (cytosol)
   Genes: hpaH [ECD_04226]